One subsystem of iCN718, a genome-scale metabolic model of Acinetobacter baumannii AYE: 1 reaction.

1. Thymidine transport in via proton symport
   H+ [extracellular space] + Thymidine C10H14N2O5 [extracellular space] -> H+ [cytosol] + Thymidine C10H14N2O5 [cytosol]

Subsystem: DT transport